Glycogen Synthase Kinase-3 in Insulin and Wnt Signalling : a Double-edged Sword?
Glycogen Synthase Kinase-3 in Insulin and Wnt Signalling : a Double-edged Sword?. S. Patel, et al. Biochem Soc Trans. ;32(Pt 5):803-808. PMC4485494, Fig. 3

In unstimulated cells, a minimal complex of GSK-3, axin, APC and β-catenin is required for GSK-3-mediated phosphorylation of β-catenin which targets it for ubiqitination and degradation. Wnt stimulation activates the receptor Frizzled, and co-receptor LRP5/6, that then signal through Dishevelled, using an unclear mechanism, to inactivate β-catenin phosphorylation. Unphosphorylated β-catenin accumulates and translocates to the nucleus where it transactivates genes regulated by TCF/LEF transcription factors.

Possible Homo sapiens genes, matched automatically to the figure's text: LRP6, LRP5, CTNNB1, APC
